TASP1: pathway-derived functional interactions
Reactome functional interaction network. Organism: Homo sapiens.

TASP1 acts on [catalysis] KMT2A, KMT2B.
TASP1 is acted on by [expression control] MAX, USF1.